Pathway figure: Apigenin Modulates Insulin-like Growth Factor Axis: Implications for Prevention and Therapy of Prostate Cancer
Paper: Apigenin Modulates Insulin-like Growth Factor Axis: Implications for Prevention and Therapy of Prostate Cancer. Melissa A. Babcook, et al. Curr Drug Targets.  PMC4020998, Figure 1
Automatic matches of the figure's words to Homo sapiens gene names (unchecked): IGFBP3, IRS1, SHE, RXRA

Caption: Most IGF-1 within the extracellular intravascular compartment is sequestered in a binary complex with IGFBP-3 or in a ternary complex with IGFBP-3 and an ALS. Proteases secreted by the prostate cancer cell cleave IGFBP-3, causing the release of IGF-1. Free IGF-1 can then bind IGF-1R, causing its autophosphorylation and activation. Mediated through the phosphorylation and activation of IRS-1 scaffold protein, two primary intracellular signaling pathways are then activated, the MAPK/ERK pathway and the PI3K/Akt pathway, leading to cell cycle progression, cell proliferation, and cell survival. Apigenin can modulate this process by increasing both circulating and intracellular levels of IGFBP-3; decreasing circulating levels of IGF-1; inhibiting the secretion of proteases, such as PSA; inhibiting IGF-1R activation and downstream signaling; and inducing cell growth inhibition and apoptosis in prostate cancer cells.
